Reactions and enzymes of one metabolic pathway
1. Benzoylacetyl-CoA + CoA <=> Benzoyl-CoA + Acetyl-CoA
   enzyme:  (EC 2.3.1); acetyl-CoA C-acyltransferase (EC 2.3.1.16) [Homo sapiens HADHB, SCP2, ACAA1, ACAA2; Mus musculus Hadhb, Scp2, Acaa1a, Acaa1b, Acaa2; Saccharomyces cerevisiae S288C POT1; Escherichia coli K-12 fadA, fadI; Arabidopsis thaliana KAT1, PED1, KAT5; Bacillus subtilis subsp. subtilis str. 168 fadA]
   note: benzoyl acetyl-CoA thiolase; natural substrates
   ids: KEGG R05506; MetaCyc RXN-2006
2. benzylbenzoate + H2O = H+ + benzoate + benzyl alcohol
   enzyme: no enzyme assigned
   note: natural substrates
   ids: MetaCyc RXN-11272
3. (S)-3-hydroxy-3-phenylpropanoyl-CoA = trans-cinnamoyl-CoA + H2O
   enzyme: enoyl-CoA hydratase (EC 4.2.1.17) [Homo sapiens HADHA, ECHS1, EHHADH; Mus musculus Hadha, Echs1, Ehhadh; Escherichia coli K-12 fadB, fadJ, paaF; Arabidopsis thaliana AIM1, ECHIA, At4g16800, MFP2; Bacillus subtilis subsp. subtilis str. 168 fadB]
   note: natural substrates
   ids: MetaCyc RXN-2002
4. (S)-3-hydroxy-3-phenylpropanoyl-CoA + NAD+ = 3-oxo-3-phenylpropanoyl-CoA + NADH + H+
   enzyme: 3-hydroxyacyl-CoA dehydrogenase (EC 1.1.1.35) [Homo sapiens EHHADH, HSD17B10, HADH; Mus musculus Ehhadh, Hsd17b10, Hadh; Escherichia coli K-12 fadB, fadJ; Arabidopsis thaliana AIM1, MFP2; Bacillus subtilis subsp. subtilis str. 168 fadN]
   note: natural substrates
   ids: MetaCyc RXN-2003
5. benzoyl-CoA + benzyl alcohol = CoA + benzyl benzoate
   enzyme: benzyl alcohol O-benzoyltransferase (EC 2.3.1.196)
   note: natural substrates
   ids: MetaCyc RXN-6724; SABIO-RK 14186; BRENDA BR49454
6. Benzoyl-CoA + H2O = Benzoate + CoA
   enzyme: palmitoyl-CoA hydrolase (EC 3.1.2.2) [Homo sapiens ACOT11, ACOT13, ACOT1, ACOT2, ACOT4, ACOT8, ACOT9, BAAT, ACOT7, MBLAC2, PLA2G6, PPT1; Mus musculus Acot11, Acot13, Acot1, Acot2, Acot3, Acot5, Acot8, Acot9, Baat, Acot7, Mblac2, Pla2g6; Saccharomyces cerevisiae S288C TES1; Escherichia coli K-12 tesA; Arabidopsis thaliana ACH2]; acyl-CoA hydrolase (EC 3.1.2.20) [Saccharomyces cerevisiae S288C ATF1; Escherichia coli K-12 tesB, yigI; Arabidopsis thaliana CNTE1, ACH2]; 4-hydroxybenzoyl-CoA thioesterase (EC 3.1.2.23); no enzyme assigned
   note: natural substrates
   ids: MetaCyc RXN-2005; SABIO-RK 12792; BRENDA BS12709
7. ATP + benzoate + CoA = AMP + diphosphate + benzoyl-CoA
   enzyme: medium-chain acyl-CoA ligase (EC 6.2.1.2) [Homo sapiens ACSM2A, ACSM2B, ACSF2, ACSL3, ACSL6, ACSM1, ACSM3, ACSM4, ACSM5, ACSM6; Mus musculus Acsf2, Acsl3, Acsl6, Acsm1, Acsm2, Acsm3, Acsm4, Acsm5; Arabidopsis thaliana AAE11, AAE7]; benzoate-CoA ligase (EC 6.2.1.25) [Homo sapiens ACSM2A, ACSM2B, ACSM1; Mus musculus Acsm1, Acsm2; Arabidopsis thaliana AAE20]; anthranilate-CoA ligase (EC 6.2.1.32); 4-chlorobenzoate-CoA ligase (EC 6.2.1.33)
   note: natural substrates
   ids: KEGG R01422; MetaCyc BENZOATE--COA-LIGASE-RXN; SABIO-RK 1609; BRENDA BR77
Gene names in square brackets are Swiss-Prot proteins with that EC number.

Pathway: benzoate biosynthesis I (CoA-dependent, beta-oxidative) (MetaCyc pathway; reactions matched in BKMS-react)